Curated chemical-gene interactions, Comparative Toxicogenomics Database
Organism: Homo sapiens

The compound results in increased activity of protein:
- CASP3 (PMID 32382956)

Effects on cell and tissue processes:
- the compound results in increased apoptotic process, in Neurons, Cell Line, Tumor (PMID 32382956)
- the compound affects ATP metabolic process, in Neurons, Cell Line, Tumor, Intracellular Space (PMID 32382956)
- [the compound affects ATP metabolic process] which results in decreased abundance of Adenosine Triphosphate, in Neurons, Cell Line, Tumor, Intracellular Space (PMID 32382956)
- the compound results in increased autophagy, in Neurons, Cell Line, Tumor (PMID 32382956)
- the compound results in decreased cellular metabolic process, in Neurons, Cell Line, Tumor (PMID 32382956)
- 3-methyladenine inhibits the reaction [the compound results in decreased cellular metabolic process], in Neurons, Cell Line, Tumor (PMID 32382956)
- 6-hydroxy-2,5,7,8-tetramethylchroman-2-carboxylic acid inhibits the reaction [the compound results in decreased cellular metabolic process], in Neurons, Cell Line, Tumor (PMID 32382956)
- Acetylcysteine inhibits the reaction [the compound results in decreased cellular metabolic process], in Neurons, Cell Line, Tumor (PMID 32382956)
- benzyloxycarbonyl-isoleucyl-glutamyl-threonyl-aspartic acid fluoromethyl ketone inhibits the reaction [the compound results in decreased cellular metabolic process], in Neurons, Cell Line, Tumor (PMID 32382956)
- mephedrone inhibits the reaction [the compound results in decreased cellular metabolic process], in Neurons, Cell Line, Tumor (PMID 32382956)
- Methamphetamine inhibits the reaction [the compound results in decreased cellular metabolic process], in Neurons, Cell Line, Tumor (PMID 32382956)
- vanoxerine inhibits the reaction [the compound results in decreased cellular metabolic process], in Neurons, Cell Line, Tumor (PMID 32382956)
- the compound affects glutathione metabolic process, in Neurons, Cell Line, Tumor, Intracellular Space (PMID 32382956)
- [the compound affects glutathione metabolic process] which results in decreased abundance of Glutathione, in Neurons, Cell Line, Tumor, Intracellular Space (PMID 32382956)
- the compound results in increased mitochondrial depolarization, in Neurons, Cell Line, Tumor, Mitochondria (PMID 32382956)
- the compound affects reactive oxygen species metabolic process, in Neurons, Cell Line, Tumor, Intracellular Space (PMID 32382956)
- [the compound affects reactive oxygen species metabolic process] which results in increased abundance of Reactive Oxygen Species, in Neurons, Cell Line, Tumor, Intracellular Space (PMID 32382956)
- 6-hydroxy-2,5,7,8-tetramethylchroman-2-carboxylic acid inhibits the reaction [[the compound affects reactive oxygen species metabolic process] which results in increased abundance of Reactive Oxygen Species], in Neurons, Cell Line, Tumor, Intracellular Space (PMID 32382956)
- Acetylcysteine inhibits the reaction [[the compound affects reactive oxygen species metabolic process] which results in increased abundance of Reactive Oxygen Species], in Neurons, Cell Line, Tumor, Intracellular Space (PMID 32382956)

Compound: 3,4-dimethylmethcathinone (MeSH C000595156)
